# Neutral amino acid transporter A (gene SLC1A4, UniProt A2VDL4, BMDBP02137)

Organism: Bos taurus
Type: enzyme
General function: Energy production and conversion
Specific function: Transporter for alanine, serine, cysteine, and threonine. Exhibits sodium dependence.

## Associated metabolites
Malonic acid

## Pathways
Glucose-Alanine Cycle (SMP0087221); Urea Cycle (SMP0087224)